MNXR155937: Demand for Phosphoethanolaminyl-Trimannosyl-Glucosaminyl-Acylphosphatidylinositol (H6), Endoplasmatic Reticulum

Reaction: M3Gacpail Prot Heparan Sulfate [side 1] = M3Gacpail Prot Heparan Sulfate [side 2]
Mass and charge balanced. Transport between compartments.
Compounds:
- M3Gacpail Prot Heparan Sulfate (MNXM1093326; biggM:m3gacpail_prot_hs)

The same reaction in each source database:
- BiGG DM_m3gacpail_prot_hs_r (Demand for Phosphoethanolaminyl-Trimannosyl-Glucosaminyl-Acylphosphatidylinositol (H6), Endoplasmatic Reticulum): M3Gacpail Prot Heparan Sulfate [model boundary] = M3Gacpail Prot Heparan Sulfate [endoplasmic reticulum]
- BiGG EX_m3gacpail_prot_hs_e (EX m3gacpail prot hs): M3Gacpail Prot Heparan Sulfate [model boundary] = M3Gacpail Prot Heparan Sulfate [extracellular]
- BiGG HMR_9630 (HMR 9630): M3Gacpail Prot Heparan Sulfate [cytosol] = M3Gacpail Prot Heparan Sulfate [endoplasmic reticulum]
- BiGG HMR_9658 (HMR 9658): M3Gacpail Prot Heparan Sulfate [extracellular] = M3Gacpail Prot Heparan Sulfate [cytosol]
